chrysophanol biosynthesis

Source: MetaCyc pathway diagram

Processes:
1. emodin + NADPH + 2 H+ => chrysophanol + NADP+ + H2O
   catalysed by: emodin deoxygenase

Identifier: PWY-5371
